Organism: Porphyromonas gingivalis (strain ATCC 33277 / DSM 20709 / CIP 103683 / JCM 12257 / NCTC 11834 / 2561)

Sub-pathway: S-adenosyl-L-methionine from L-methionine
Step 1 of 1: S-adenosylmethionine synthase, gene metK (PGN_1827), UniProt B2RLV1, EC 2.5.1.6
  L-methionine + ATP + H2O = S-adenosyl-L-methionine + phosphate + diphosphate [RHEA:21080]
  Cofactors: Mg(2+), K(+)
  Location: Cytoplasm
  Function: Catalyzes the formation of S-adenosylmethionine (AdoMet) from methionine and ATP. The overall synthetic reaction is composed of two sequential steps, AdoMet formation and the subsequent tripolyphosphate hydrolysis which occurs prior to release of AdoMet from the enzyme.
  Evidence for the pathway: by sequence model

Pathway: S-adenosyl-L-methionine biosynthesis (amino-acid biosynthesis) in Porphyromonas gingivalis (strain ATCC 33277 / DSM 20709 / CIP 103683 / JCM 12257 / NCTC 11834 / 2561).
